Organism: Mycobacterium tuberculosis H37Rv
Source: Abasy Atlas

Repressed targets (1):
- Rv1895, zinc-binding alcohol dehydrogenase: weak evidence

Targets with no stated sign (4):
- eccD5, ESX-5 type VII secretion system protein EccD: weak evidence
- moeW, molybdopterin biosynthesis protein MoeW: weak evidence
- yrbE1A, membrane protein: weak evidence
- Rv1024, membrane protein: weak evidence

Regulon: Rv3167c regulon
Regulator gene: TetR family transcriptional regulator
